Protoporphyrin-IX biosynthesis in Staphylococcus aureus (strain MW2)

Class: Porphyrin-containing compound metabolism

Sub-pathway: 5-aminolevulinate from L-glutamyl-tRNA(Glu)
Step 1 of 2: Glutamyl-tRNA reductase, gene hemA (MW1616), UniProt P64332, EC 1.2.1.70
  (S)-4-amino-5-oxopentanoate + tRNA(Glu) + NADP(+) = L-glutamyl-tRNA(Glu) + NADPH + H(+) [RHEA:12344]
  Function: Catalyzes the NADPH-dependent reduction of glutamyl-tRNA(Glu) to glutamate 1-semialdehyde (GSA).
  Evidence for the pathway: by sequence model
Step 2 of 2: Glutamate-1-semialdehyde 2,1-aminomutase 1, gene hemL1 (MW1611), UniProt Q8NW75, EC 5.4.3.8
  (S)-4-amino-5-oxopentanoate = 5-aminolevulinate [RHEA:14265]
  Cofactors: pyridoxal 5'-phosphate
  Location: Cytoplasm
  Evidence for the pathway: by sequence model
Step 2 of 2: Glutamate-1-semialdehyde 2,1-aminomutase 2, gene hemL2 (MW1804), UniProt Q8NVU6, EC 5.4.3.8
  (S)-4-amino-5-oxopentanoate = 5-aminolevulinate [RHEA:14265]
  Cofactors: pyridoxal 5'-phosphate
  Location: Cytoplasm
  Evidence for the pathway: by sequence model

Sub-pathway: coproporphyrinogen-III from 5-aminolevulinate
Step 1 of 4: Delta-aminolevulinic acid dehydratase, gene hemB (MW1612), UniProt P64335, EC 4.2.1.24
  2 5-aminolevulinate = porphobilinogen + 2 H2O + H(+) [RHEA:24064]
  Cofactors: Zn(2+)
Step 2 of 4: Porphobilinogen deaminase, gene hemC (MW1614), UniProt Q8NW74, EC 2.5.1.61
  4 porphobilinogen + H2O = hydroxymethylbilane + 4 NH4(+) [RHEA:13185]
  Cofactors: dipyrromethane
  Evidence for the pathway: by sequence model
Step 4 of 4: Uroporphyrinogen decarboxylase, gene hemE (MW1774), UniProt P67421, EC 4.1.1.37
  uroporphyrinogen III + 4 H(+) = coproporphyrinogen III + 4 CO2 [RHEA:19865]
  Location: Cytoplasm
  Evidence for the pathway: by sequence model
